Curated chemical-gene interactions, Comparative Toxicogenomics Database (part 17 of 37)
Organism: Rattus norvegicus

- taxifolin promotes the reaction [Fluvastatin inhibits the reaction [the compound results in decreased expression of GSR protein]] (PMID 35465754)
- Thioctic Acid inhibits the reaction [the compound results in decreased activity of GSR protein] (PMID 22623521)
- [the compound co-treated with Estradiol] results in decreased expression of GSTA3L1 mRNA (PMID 26496021)
- [the compound co-treated with Estradiol] results in increased expression of GSTA5 mRNA (PMID 26496021)
- [the compound co-treated with bisphenol F co-treated with bisphenol S] results in increased expression of GSTCD mRNA (PMID 36041667)
- [the compound co-treated with bisphenol F co-treated with bisphenol S] results in increased expression of GSTM1 mRNA (PMID 36041667)
- [the compound co-treated with tributyltin] results in increased expression of GSTO1 mRNA (PMID 31129395)
- [the compound co-treated with Estradiol] results in decreased expression of GSTT2 mRNA (PMID 26496021)
- [the compound co-treated with bisphenol F co-treated with bisphenol S] results in increased expression of GSTT3 mRNA (PMID 36041667)
- [the compound co-treated with Estradiol] results in decreased expression of GTF2E1 mRNA (PMID 26496021)
- [the compound co-treated with Estradiol] results in increased expression of GTF2E2 mRNA (PMID 26496021)
- [the compound co-treated with bisphenol F co-treated with bisphenol S] results in decreased expression of GTF2F1 mRNA (PMID 36041667)
- [the compound co-treated with Estradiol] results in decreased expression of GTF2I mRNA (PMID 26496021)
- [the compound co-treated with bisphenol F co-treated with bisphenol S] results in decreased expression of GTF2IRD1 mRNA (PMID 36041667)
- [the compound co-treated with tributyltin] results in decreased expression of GTPBP6 mRNA (PMID 31129395)
- [the compound co-treated with Testosterone] results in increased expression of GUCY2C mRNA (PMID 26496021)
- [the compound co-treated with tributyltin] results in decreased expression of GUCY2D mRNA (PMID 31129395)
- [the compound co-treated with Estradiol] results in increased expression of GUCY2F mRNA (PMID 26496021)
- [the compound co-treated with bisphenol F co-treated with bisphenol S] results in increased expression of GUK1 mRNA (PMID 36041667)
- [the compound co-treated with Estradiol] results in increased expression of GZMB mRNA (PMID 26496021)
- [the compound co-treated with Testosterone] results in increased expression of GZMB mRNA (PMID 26496021)
- [the compound co-treated with Diethylhexyl Phthalate co-treated with Dibutyl Phthalate] affects the methylation of H1F0 promoter (PMID 23359474)
- [the compound co-treated with bisphenol F co-treated with bisphenol S] results in decreased expression of H1F4 mRNA (PMID 36041667)
- [the compound co-treated with bisphenol F co-treated with bisphenol S] results in decreased expression of H2AX mRNA (PMID 36041667)
- [the compound co-treated with Testosterone] results in increased expression of H2AX mRNA (PMID 26496021)
- Fulvestrant inhibits the reaction [the compound results in increased expression of H2AX protein] (PMID 23788033)
- [the compound co-treated with bisphenol F co-treated with bisphenol S] results in decreased expression of H2AZ2 mRNA (PMID 36041667)
- [the compound co-treated with bisphenol F co-treated with bisphenol S] results in increased expression of HACD3 mRNA (PMID 36041667)
- [the compound co-treated with Estradiol] results in decreased expression of HADH mRNA (PMID 26496021)
- [the compound co-treated with Genistein] results in increased methylation of HAPSTR1 gene (PMID 28505145)
- [the compound co-treated with Testosterone] results in increased expression of HARBI1 mRNA (PMID 26496021)
- [the compound co-treated with Estradiol] results in decreased expression of HARS1 mRNA (PMID 26496021)
- [the compound co-treated with bisphenol F co-treated with bisphenol S] results in decreased expression of HARS2 mRNA (PMID 36041667)
- [the compound co-treated with Estradiol] results in increased expression of HAS2 mRNA (PMID 26496021)
- [the compound co-treated with Testosterone] results in increased expression of HAS2 mRNA (PMID 26496021)
- [the compound co-treated with Genistein] results in increased methylation of HAUS1 gene (PMID 28505145)
- [the compound co-treated with bisphenol F co-treated with bisphenol S] results in decreased expression of HAVCR1 mRNA (PMID 36041667)
- [the compound co-treated with Testosterone] results in decreased expression of HAVCR1 mRNA (PMID 26496021)
- [the compound co-treated with Estradiol] results in increased expression of HBG1 mRNA (PMID 26496021)
- [the compound co-treated with Estradiol] results in decreased expression of HCAR2 mRNA (PMID 26496021)
- [the compound co-treated with bisphenol F co-treated with bisphenol S] results in increased expression of HCFC1R1 mRNA (PMID 36041667)
- [the compound co-treated with bisphenol F co-treated with bisphenol S] results in increased expression of HCK mRNA (PMID 36041667)
- [the compound co-treated with bisphenol F co-treated with bisphenol S] results in decreased expression of HCN3 mRNA (PMID 36041667)
- [the compound co-treated with Estradiol] results in increased expression of HCRTR2 mRNA (PMID 26496021)
- HDAC1 mutant form inhibits the reaction [the compound results in decreased expression of SLC12A5 mRNA] (PMID 23440186)
- [the compound co-treated with bisphenol F co-treated with bisphenol S] results in increased expression of HDAC2 mRNA (PMID 36041667)
- HDAC2 mutant form inhibits the reaction [the compound results in decreased expression of SLC12A5 mRNA] (PMID 23440186)
- trichostatin A inhibits the reaction [the compound results in increased expression of HDAC2 protein] (PMID 34838597)
- [the compound co-treated with bisphenol F co-treated with bisphenol S] results in decreased expression of HDAC5 mRNA (PMID 36041667)
- [the compound co-treated with Diethylhexyl Phthalate co-treated with Diethylnitrosamine] results in increased expression of HDAC6 mRNA (PMID 36608567)
- [the compound co-treated with Diethylhexyl Phthalate co-treated with Diethylnitrosamine] results in increased expression of HDAC6 protein (PMID 36608567)
- [the compound co-treated with Diethylhexyl Phthalate] results in increased expression of HDAC6 protein (PMID 34910997)
- [the compound co-treated with Diethylnitrosamine co-treated with Methylnitrosourea co-treated with diisopropanolnitrosamine] results in increased expression of HDAC6 mRNA (PMID 34186418)
- [the compound co-treated with Diethylnitrosamine co-treated with Methylnitrosourea co-treated with diisopropanolnitrosamine] results in increased expression of HDAC6 protein (PMID 34186418)
- [the compound co-treated with Diethylnitrosamine] results in increased expression of HDAC6 protein (PMID 36608567)
- [Diethylhexyl Phthalate co-treated with the compound co-treated with Diethylnitrosamine co-treated with Methylnitrosourea co-treated with diisopropanolnitrosamine] results in increased expression of HDAC6 mRNA (PMID 34186418)
- [Diethylhexyl Phthalate co-treated with the compound co-treated with Diethylnitrosamine co-treated with Methylnitrosourea co-treated with diisopropanolnitrosamine] results in increased expression of HDAC6 protein (PMID 34186418)
- [the compound co-treated with bisphenol F co-treated with bisphenol S] results in increased expression of HDGF mRNA (PMID 36041667)
- [the compound co-treated with Estradiol] results in decreased expression of HDGF mRNA (PMID 26496021)
- [the compound co-treated with bisphenol F co-treated with bisphenol S] results in increased expression of HDHD2 mRNA (PMID 36041667)
- [the compound co-treated with tributyltin] results in increased expression of HDHD5 mRNA (PMID 31129395)
- [the compound co-treated with bisphenol F co-treated with bisphenol S] results in decreased expression of HEATR3 mRNA (PMID 36041667)
- [the compound co-treated with Estradiol] results in increased expression of HEBP2 mRNA (PMID 26496021)
- [the compound co-treated with Estradiol] results in increased expression of HECW2 mRNA (PMID 26496021)
- [the compound co-treated with Testosterone] results in increased expression of HERC4 mRNA (PMID 26496021)
- [the compound co-treated with Estradiol] results in increased expression of HERC6 mRNA (PMID 26496021)
- [the compound co-treated with bisphenol F co-treated with bisphenol S] results in increased expression of HERPUD1 mRNA (PMID 36041667)
- [the compound co-treated with bisphenol F co-treated with bisphenol S] results in increased expression of HERPUD2 mRNA (PMID 36041667)
- [the compound co-treated with enzacamene co-treated with octylmethoxycinnamate co-treated with butylparaben co-treated with Androgen Antagonists co-treated with Acetaminophen] results in increased expression of HES6 mRNA (PMID 25607892)
- [the compound co-treated with bisphenol F co-treated with bisphenol S] results in increased expression of HEXB mRNA (PMID 36041667)
- [the compound co-treated with bisphenol F co-treated with bisphenol S] results in decreased expression of HEXIM2 mRNA (PMID 36041667)
- [the compound co-treated with bisphenol F co-treated with bisphenol S] results in increased expression of HEYL mRNA (PMID 36041667)
- [the compound co-treated with Estradiol] results in increased expression of HGF mRNA (PMID 26496021)
- [the compound co-treated with bisphenol F co-treated with bisphenol S] results in increased expression of HIBADH mRNA (PMID 36041667)
- [the compound co-treated with Testosterone] results in decreased expression of HIF1AN mRNA (PMID 26496021)
- [the compound co-treated with Estradiol] results in increased expression of HIF3A mRNA (PMID 26496021)
- [the compound co-treated with Diethylhexyl Phthalate co-treated with Dibutyl Phthalate] affects the methylation of HIGD2A promoter (PMID 23359474)
- [the compound co-treated with Diethylhexyl Phthalate co-treated with Dibutyl Phthalate] affects the methylation of HIGD2AL1 promoter (PMID 23359474)
- [the compound co-treated with bisphenol F co-treated with bisphenol S] results in increased expression of HINT3 mRNA (PMID 36041667)
- [the compound co-treated with bisphenol F co-treated with bisphenol S] results in increased expression of HIP1 mRNA (PMID 36041667)
- [the compound co-treated with bisphenol F co-treated with bisphenol S] results in decreased expression of HIP1R mRNA (PMID 36041667)
- [the compound co-treated with bisphenol F co-treated with bisphenol S] results in decreased expression of HIPK2 mRNA (PMID 36041667)
- [the compound co-treated with bisphenol F co-treated with bisphenol S] results in decreased expression of HIRA mRNA (PMID 36041667)
- [the compound co-treated with bisphenol F co-treated with bisphenol S] results in decreased expression of HIST3H2BA mRNA (PMID 36041667)
- [the compound co-treated with Genistein] results in increased methylation of HIVEP1 gene (PMID 28505145)
- [the compound co-treated with bisphenol F co-treated with bisphenol S] results in decreased expression of HIVEP2 mRNA (PMID 36041667)
- [the compound co-treated with tributyltin] results in decreased expression of HJURP mRNA (PMID 31129395)
- [the compound co-treated with bisphenol F co-treated with bisphenol S] results in decreased expression of HJV mRNA (PMID 36041667)
- [the compound co-treated with tributyltin] results in decreased expression of HMGA1 mRNA (PMID 31129395)
- cyanidin-3-O-beta-glucopyranoside inhibits the reaction [the compound results in increased expression of HMGCR mRNA] (PMID 36597173)
- Resveratrol inhibits the reaction [the compound results in increased expression of HMGCR protein] (PMID 37570835)
- [the compound co-treated with tributyltin] results in increased expression of HMGCS2 mRNA (PMID 31129395)
- [the compound results in decreased methylation of HMGN5 promoter] which results in increased expression of HMGN5 mRNA (PMID 22109888, 22109888)
- [the compound co-treated with tributyltin] results in increased expression of HMMR mRNA (PMID 31129395)
- Fluvastatin inhibits the reaction [the compound results in decreased expression of HMOX1 protein] (PMID 35465754)
- Fluvastatin promotes the reaction [taxifolin inhibits the reaction [the compound results in decreased expression of HMOX1 protein]] (PMID 35465754)
- Luteolin inhibits the reaction [the compound results in decreased expression of HMOX1 protein] (PMID 31091348)
- p-coumaric acid inhibits the reaction [the compound results in increased expression of HMOX1 protein] (PMID 38513920)
- [Resveratrol analog co-treated with the compound] results in increased expression of HMOX1 protein (PMID 34067838)
- taxifolin inhibits the reaction [the compound results in decreased expression of HMOX1 protein] (PMID 35465754)
- taxifolin promotes the reaction [Fluvastatin inhibits the reaction [the compound results in decreased expression of HMOX1 protein]] (PMID 35465754)
- [the compound co-treated with bisphenol F co-treated with bisphenol S] results in decreased expression of HNRNPA2B1 mRNA (PMID 36041667)
- [Fructose co-treated with the compound] results in increased expression of HNRNPA2B1 protein (PMID 26930160)
- [Fructose co-treated with the compound] results in increased expression of HNRNPA3 protein (PMID 26930160)
- [the compound co-treated with Genistein] results in decreased methylation of HNRNPAB gene (PMID 28505145)
- [the compound co-treated with Genistein] results in increased methylation of HNRNPAB gene (PMID 28505145)
- [the compound co-treated with Diethylhexyl Phthalate co-treated with Dibutyl Phthalate] affects the methylation of HNRNPDL promoter (PMID 23359474)
- [the compound co-treated with bisphenol F co-treated with bisphenol S] results in increased expression of HNRNPF mRNA (PMID 36041667)
- [the compound co-treated with tributyltin] results in increased expression of HNRNPF mRNA (PMID 31129395)
- [the compound co-treated with bisphenol F co-treated with bisphenol S] results in increased expression of HNRNPH1 mRNA (PMID 36041667)
- [the compound co-treated with bisphenol F co-treated with bisphenol S] results in decreased expression of HNRNPH2 mRNA (PMID 36041667)
- [Fructose co-treated with the compound] results in increased expression of HNRNPK protein (PMID 26930160)
- [the compound co-treated with bisphenol F co-treated with bisphenol S] results in decreased expression of HNRNPL mRNA (PMID 36041667)
- [the compound co-treated with bisphenol F co-treated with bisphenol S] results in increased expression of HNRNPLL mRNA (PMID 36041667)
- [the compound co-treated with bisphenol F co-treated with bisphenol S] results in increased expression of HNRNPM mRNA (PMID 36041667)
- [the compound co-treated with bisphenol F co-treated with bisphenol S] results in increased expression of HNRNPR mRNA (PMID 36041667)
- [the compound co-treated with bisphenol F co-treated with bisphenol S] results in decreased expression of HNRNPUL2 mRNA (PMID 36041667)
- [the compound co-treated with tributyltin] results in decreased expression of HOXA2 mRNA (PMID 31129395)
- [the compound co-treated with Diethylhexyl Phthalate co-treated with Dibutyl Phthalate] affects the methylation of HOXB3 promoter (PMID 23359474)
- [the compound co-treated with Estradiol] results in decreased expression of HOXB3 mRNA (PMID 26496021)
- [the compound co-treated with bisphenol F co-treated with bisphenol S] results in decreased expression of HOXB4 mRNA (PMID 36041667)
- [the compound co-treated with Estradiol] results in decreased expression of HOXB5 mRNA (PMID 26496021)
- [the compound co-treated with Testosterone] results in decreased expression of HOXB5 mRNA (PMID 26496021)
- [the compound co-treated with Diethylhexyl Phthalate co-treated with Dibutyl Phthalate] affects the methylation of HOXB6 promoter (PMID 23359474)
- [the compound co-treated with bisphenol F co-treated with bisphenol S] results in decreased expression of HP1BP3 mRNA (PMID 36041667)
- [the compound results in increased methylation of HPCAL1 promoter] which results in decreased expression of HPCAL1 mRNA (PMID 22109888, 22109888)
- [the compound co-treated with bisphenol F co-treated with bisphenol S] results in increased expression of HPF1 mRNA (PMID 36041667)
- [the compound co-treated with Estradiol] results in increased expression of HPGD mRNA (PMID 26496021)
- [the compound co-treated with bisphenol F co-treated with bisphenol S] results in decreased expression of HPRT1 mRNA (PMID 36041667)
- [the compound co-treated with Estradiol] results in decreased expression of HPRT1 mRNA (PMID 26496021)
- [the compound co-treated with bisphenol F co-treated with bisphenol S] results in decreased expression of HPS5 mRNA (PMID 36041667)
- [the compound co-treated with Estradiol] results in increased expression of HPSE mRNA (PMID 26496021)
- [the compound co-treated with enzacamene co-treated with octylmethoxycinnamate co-treated with butylparaben] results in decreased expression of HR mRNA (PMID 25607892)
- [the compound co-treated with Testosterone] results in decreased expression of HRH2 mRNA (PMID 26496021)
- [the compound co-treated with bisphenol F co-treated with bisphenol S] results in decreased expression of HRH3 mRNA (PMID 36041667)
- [the compound co-treated with tributyltin] results in decreased expression of HROB mRNA (PMID 31129395)
- [the compound co-treated with Estradiol] results in increased expression of HS3ST1 mRNA (PMID 26496021)
- [the compound co-treated with Estradiol] results in increased expression of HSD11B2 mRNA (PMID 26496021)
- [the compound co-treated with bisphenol F co-treated with bisphenol S] results in decreased expression of HSD17B1 mRNA (PMID 36041667)
- Fluvastatin inhibits the reaction [the compound results in decreased expression of HSD17B1 protein] (PMID 35465754)
- Fluvastatin promotes the reaction [taxifolin inhibits the reaction [the compound results in decreased expression of HSD17B1 protein]] (PMID 35465754)
- taxifolin inhibits the reaction [the compound results in decreased expression of HSD17B1 protein] (PMID 35465754)
- taxifolin promotes the reaction [Fluvastatin inhibits the reaction [the compound results in decreased expression of HSD17B1 protein]] (PMID 35465754)
- [the compound co-treated with bisphenol F co-treated with bisphenol S] results in increased expression of HSD17B10 mRNA (PMID 36041667)
- [the compound co-treated with enzacamene co-treated with octylmethoxycinnamate co-treated with butylparaben co-treated with Androgen Antagonists co-treated with Acetaminophen] results in increased expression of HSD17B10 mRNA (PMID 25607892)
- cyanidin-3-O-beta-glucopyranoside inhibits the reaction [the compound results in decreased expression of HSD17B11 mRNA] (PMID 37105472)
- protocatechuic acid inhibits the reaction [the compound results in decreased expression of HSD17B11 mRNA] (PMID 37105472)
- [the compound co-treated with tributyltin] results in decreased expression of HSD17B3 mRNA (PMID 31129395)
- the compound inhibits the reaction [Dietary Fats results in increased expression of HSD17B3 protein] (PMID 24472609)
- cyanidin-3-O-beta-glucopyranoside inhibits the reaction [the compound results in decreased expression of HSD17B3 mRNA] (PMID 37105472)
- p-coumaric acid inhibits the reaction [the compound results in decreased expression of HSD17B3 protein] (PMID 38513920)
- [Plant Extracts co-treated with the compound] affects the expression of HSD17B3 mRNA (PMID 29777495)
- protocatechuic acid inhibits the reaction [the compound results in decreased expression of HSD17B3 mRNA] (PMID 37105472)
- [the compound co-treated with bisphenol F co-treated with bisphenol S] results in increased expression of HSD17B4 mRNA (PMID 36041667)
- [the compound co-treated with Estradiol] results in decreased expression of HSD17B4 mRNA (PMID 26496021)
- [the compound co-treated with enzacamene co-treated with octylmethoxycinnamate co-treated with butylparaben co-treated with Androgen Antagonists co-treated with Acetaminophen] results in decreased expression of HSD17B8 mRNA (PMID 25607892)
- cyanidin-3-O-beta-glucopyranoside inhibits the reaction [the compound results in decreased expression of HSD3B1 mRNA] (PMID 37105472)
- Fluvastatin inhibits the reaction [the compound results in decreased expression of HSD3B1 protein] (PMID 35465754)
- Fluvastatin promotes the reaction [taxifolin inhibits the reaction [the compound results in decreased expression of HSD3B1 protein]] (PMID 35465754)
- protocatechuic acid inhibits the reaction [the compound results in decreased expression of HSD3B1 mRNA] (PMID 37105472)
- taxifolin inhibits the reaction [the compound results in decreased expression of HSD3B1 protein] (PMID 35465754)
- taxifolin promotes the reaction [Fluvastatin inhibits the reaction [the compound results in decreased expression of HSD3B1 protein]] (PMID 35465754)
- cyanidin-3-O-beta-glucopyranoside inhibits the reaction [the compound results in decreased expression of HSD3B2 mRNA] (PMID 37105472)
- protocatechuic acid inhibits the reaction [the compound results in decreased expression of HSD3B2 mRNA] (PMID 37105472)
- [the compound co-treated with enzacamene co-treated with octylmethoxycinnamate co-treated with butylparaben] results in decreased expression of HSD3B6 mRNA (PMID 25607892)
- [the compound co-treated with Diethylhexyl Phthalate co-treated with Dibutyl Phthalate] affects the methylation of HSP90AB1 promoter (PMID 23359474)
- [the compound co-treated with Estradiol] results in decreased expression of HSPA13 mRNA (PMID 26496021)
- [the compound co-treated with tributyltin] results in decreased expression of HSPA1A mRNA (PMID 31129395)
- [the compound co-treated with Estradiol] results in decreased expression of HSPA2 mRNA (PMID 26496021)
- [the compound co-treated with bisphenol F co-treated with bisphenol S] results in decreased expression of HSPA4 mRNA (PMID 36041667)
- 18alpha-glycyrrhetinic acid inhibits the reaction [the compound results in increased expression of HSPA5 mRNA] (PMID 35699857)
- [the compound co-treated with Testosterone] results in increased expression of HSPA8 mRNA (PMID 26496021)
- [the compound co-treated with bisphenol F co-treated with bisphenol S] results in increased expression of HSPA9 mRNA (PMID 36041667)
- [the compound co-treated with Estradiol] results in decreased expression of HSPB6 mRNA (PMID 26496021)
- [the compound co-treated with Estradiol] results in decreased expression of HSPB8 mRNA (PMID 26496021)
- [the compound co-treated with bisphenol F co-treated with bisphenol S] results in decreased expression of HSPBAP1 mRNA (PMID 36041667)
- [the compound co-treated with Genistein] results in increased methylation of HSPD1 gene (PMID 28505145)
- [the compound co-treated with bisphenol F co-treated with bisphenol S] results in increased expression of HSPE1 mRNA (PMID 36041667)
- [Fructose co-treated with the compound] results in increased expression of HSPE1 protein (PMID 26930160)
- [the compound co-treated with Testosterone] results in increased expression of HSPH1 mRNA (PMID 26496021)
- [the compound co-treated with bisphenol F co-treated with bisphenol S] results in increased expression of HTR2A mRNA (PMID 36041667)
- [the compound co-treated with bisphenol F co-treated with bisphenol S] results in decreased expression of HTR2B mRNA (PMID 36041667)
- [the compound co-treated with Genistein] results in increased methylation of HTR2C gene (PMID 28505145)
- [the compound co-treated with Testosterone] results in increased expression of HTR3A mRNA (PMID 26496021)
- [the compound co-treated with bisphenol F co-treated with bisphenol S] results in decreased expression of HTR5B mRNA (PMID 36041667)
- [the compound co-treated with Genistein] results in increased methylation of HTT gene (PMID 28505145)
- [the compound co-treated with Testosterone] results in increased expression of HUNK mRNA (PMID 26496021)
- [the compound co-treated with Estradiol] results in increased expression of HYAL4 mRNA (PMID 26496021)
- [the compound co-treated with Estradiol] results in decreased expression of HYOU1 mRNA (PMID 26496021)
- [the compound co-treated with Testosterone] results in increased expression of IAH1 mRNA (PMID 26496021)
- [the compound co-treated with bisphenol F co-treated with bisphenol S] results in decreased expression of ICAM2 mRNA (PMID 36041667)
- [the compound co-treated with bisphenol F co-treated with bisphenol S] results in decreased expression of ICAM5 mRNA (PMID 36041667)
- [the compound co-treated with bisphenol F co-treated with bisphenol S] results in increased expression of ID3 mRNA (PMID 36041667)
- indole-3-carbinol promotes the reaction [the compound results in increased expression of ID3 mRNA] (PMID 27178563)
- [the compound co-treated with bisphenol F co-treated with bisphenol S] results in decreased expression of ID4 mRNA (PMID 36041667)
- [the compound co-treated with Estradiol] results in decreased expression of ID4 mRNA (PMID 26496021)
- [the compound co-treated with Testosterone] results in increased expression of ID4 mRNA (PMID 26496021)
- [the compound co-treated with Estradiol] results in decreased expression of IDH1 mRNA (PMID 26496021)
- the compound promotes the reaction [NG-Nitroarginine Methyl Ester results in decreased activity of IDH1 protein] (PMID 38029875)
- [the compound co-treated with Estradiol] results in decreased expression of IDH2 mRNA (PMID 26496021)
- [the compound co-treated with Estradiol] results in decreased expression of IDH3G mRNA (PMID 26496021)
- [the compound co-treated with bisphenol F co-treated with bisphenol S] results in decreased expression of IDNK mRNA (PMID 36041667)
- [the compound co-treated with tributyltin] results in increased expression of IER3IP1 mRNA (PMID 31129395)
- [the compound co-treated with bisphenol F co-treated with bisphenol S] results in decreased expression of IER5 mRNA (PMID 36041667)
- [the compound co-treated with Genistein] results in increased methylation of IFIH1 gene (PMID 28505145)
- [the compound co-treated with Estradiol] results in increased expression of IFITM6 mRNA (PMID 26496021)
- [the compound co-treated with Testosterone] results in increased expression of IFNA16L1 mRNA (PMID 26496021)
- [the compound co-treated with bisphenol F co-treated with bisphenol S] results in increased expression of IFNAR2 mRNA (PMID 36041667)
- [Phytochemicals co-treated with the compound] results in decreased expression of IFNG (PMID 20136622)
- [the compound co-treated with bisphenol F co-treated with bisphenol S] results in decreased expression of IFT20 mRNA (PMID 36041667)
- [the compound co-treated with Testosterone] results in increased expression of IFT43 mRNA (PMID 26496021)
- [the compound co-treated with bisphenol F co-treated with bisphenol S] results in decreased expression of IFT56 mRNA (PMID 36041667)
- [the compound co-treated with Genistein] results in decreased methylation of IFT88 gene (PMID 28505145)
- [the compound co-treated with Estradiol] results in decreased expression of IGBP1 mRNA (PMID 26496021)
- [the compound co-treated with enzacamene co-treated with octylmethoxycinnamate co-treated with butylparaben co-treated with Androgen Antagonists co-treated with Acetaminophen] results in increased expression of IGF1R mRNA (PMID 25607892)
- [the compound co-treated with Estradiol] results in decreased expression of IGF1R mRNA (PMID 26496021)
- Resveratrol inhibits the reaction [the compound results in decreased expression of IGF1R mRNA] (PMID 37570835)
- [the compound co-treated with Diethylhexyl Phthalate co-treated with Dibutyl Phthalate] affects the methylation of IGF2BP1 promoter (PMID 23359474)
- [the compound co-treated with Estradiol] results in increased expression of IGF2BP2 mRNA (PMID 26496021)
- [the compound co-treated with enzacamene co-treated with octylmethoxycinnamate co-treated with butylparaben] results in decreased expression of IGF2R mRNA (PMID 25607892)
- [the compound co-treated with Estradiol] results in decreased expression of IGF2R mRNA (PMID 26496021)
- [the compound co-treated with Estradiol] results in increased expression of IGG-2A mRNA (PMID 26496021)
- [the compound co-treated with Estradiol] results in increased expression of IGHG mRNA (PMID 26496021)
- [the compound co-treated with tributyltin] results in increased expression of IGKVL15 mRNA (PMID 31129395)
- [the compound co-treated with Estradiol] results in increased expression of IGLON5 mRNA (PMID 26496021)
- [the compound co-treated with Testosterone] results in increased expression of IGLON5 mRNA (PMID 26496021)
- [the compound co-treated with bisphenol F co-treated with bisphenol S] results in increased expression of IGSF1 mRNA (PMID 36041667)
- [the compound co-treated with bisphenol F co-treated with bisphenol S] results in increased expression of IGSF11 mRNA (PMID 36041667)
- [the compound co-treated with Testosterone] results in increased expression of IGSF11 mRNA (PMID 26496021)
- [the compound co-treated with tributyltin] results in increased expression of IGSF11 mRNA (PMID 31129395)
- [the compound co-treated with bisphenol F co-treated with bisphenol S] results in increased expression of IGSF21 mRNA (PMID 36041667)
- [the compound co-treated with Estradiol] results in increased expression of IGSF23 mRNA (PMID 26496021)
- [the compound co-treated with bisphenol F co-treated with bisphenol S] results in increased expression of IK mRNA (PMID 36041667)
- [the compound co-treated with Estradiol] results in increased expression of IKZF2 mRNA (PMID 26496021)
- the compound inhibits the reaction [[Dietary Fats co-treated with 1,2-Dimethylhydrazine] results in decreased secretion of IL10 protein] (PMID 39788208)
- [boric acid results in increased abundance of Boron] inhibits the reaction [the compound results in decreased expression of IL10 mRNA] (PMID 30997025)

Compound: bisphenol A (MeSH C006780)
